2,3-Dihydrogossypetin (cpd01954) in ModelSEED biochemistry

formula C15H12O8, charge 0, mass 319.0; SMILES O=C1C(O)c2c(O)cc(O)c(O)c2OC1c1ccc(O)c(O)c1; InChIKey ZXCSKDLXWABJSJ-UHFFFAOYSA-N

KEGG C03052; MetaCyc 23-DIHYDROGOSSYPETIN

Formed in:
- NADH + O2 + H+ + Taxifolin => H2O + NAD + 2,3-Dihydrogossypetin (rxn02599, EC 1.14.13.19)
- NADPH + O2 + H+ + Taxifolin => H2O + NADP + 2,3-Dihydrogossypetin (rxn02600, EC 1.14.13.19)
- O2 + H+ + Taxifolin + NADH-P-OR-NOP <=> H2O + 2,3-Dihydrogossypetin + NAD-P-OR-NOP (rxn27276, EC 1.14.13.19)